RAB3IP (Homo sapiens): relations recorded in Comparative Toxicogenomics Database
Pathway Commons computed the links between genes from records about chemicals. Many just mean that two genes share a chemical or a treatment in the cited papers.

RAB3IP has its expression controlled by NOG [PMID 27188386].
RAB3IP is affected by (-)-epigallocatechin 3-gallate [PMID 22079256]; N(alpha)-methyl-L-tryptophan [PMID 31054353]; N-methyl-4-phenylpyridinium [PMID 24810058]; Silver [PMID 26551752]; Zinc deficiency [PMID 18593933]; acrylamide [PMID 32763439]; all-trans-retinoic acid [PMID 33167477]; aristolochic acid A [PMID 33212167]; belinostat [PMID 27188386]; benzo[a]pyrene [PMID 27901495]; bisphenol A [PMID 31601247]; caffeine [PMID 35688186]; carbamazepine [PMID 25979313]; coumarin [PMID 35688186]; crocidolite asbestos [PMID 29523930]; cyclosporin A [PMID 25562108]; dicrotophos [PMID 28302478]; dorsomorphin [PMID 27188386]; doxorubicin [PMID 29803840]; folic acid [PMID 21867686]; methylparaben [PMID 31745603]; panobinostat [PMID 26272509, 27188386]; perfluorohexanesulfonic acid [PMID 25812627]; perfluorooctane-1-sulfonic acid [PMID 25812627]; perfluorooctanoic acid [PMID 25812627].
RAB3IP is affected by phenylmercury acetate [PMID 26272509, 27188386]; potassium chromate [PMID 22079256]; sunitinib [PMID 31533062]; trichostatin A [PMID 24935251]; triclosan [PMID 30510588]; urethane [PMID 28818685]; valproic acid [PMID 19101580, 23179753, 24935251, 25979313].